Regulon: PyrR regulon
Species: Thermus aquaticus Y51MC23
Database: RegPrecise 3
Biological process: Pyrimidine metabolism
Effector: PyrR
Regulator family: RF00515
Regulog: PyrR - Deinococcus-Thermus
Regulator type: RNA regulatory element
Size: 4 genes in 1 operons
Method: comparative genomics reconstruction; positions are relative to the first gene's start codon

Regulated operons:
- pyrR-pyrB-pyrC-TaqDRAFT_4174. Element: TGGCCTTTAATCCGG... at -116 (score 32.2). Genes: pyrR (TaqDRAFT_4171): Uracil phosphoribosyltransferase (EC 2.4.2.9) / Pyrimidine operon regulatory protein PyrR; pyrB (TaqDRAFT_4172): Aspartate carbamoyltransferase (EC 2.1.3.2); pyrC (TaqDRAFT_4173): Dihydroorotase (EC 3.5.2.3); TaqDRAFT_4174: Hypothetical conserved protein.
